L-isoleucine biosynthesis in Mycolicibacterium gilvum (strain PYR-GCK) (Mycobacterium gilvum (strain PYR-GCK))

Class: Amino-acid biosynthesis

Sub-pathway: L-isoleucine from 2-oxobutanoate
Step 2 of 4: Ketol-acid reductoisomerase (NADP(+)), gene ilvC (Mflv_4237), UniProt A4TE07, EC 1.1.1.86
  (2R)-2,3-dihydroxy-3-methylbutanoate + NADP(+) = (2S)-2-acetolactate + NADPH + H(+) [RHEA:22068]
  (2R,3R)-2,3-dihydroxy-3-methylpentanoate + NADP(+) = (S)-2-ethyl-2-hydroxy-3-oxobutanoate + NADPH + H(+) [RHEA:13493]
  Cofactors: Mg(2+)
  Function: Involved in the biosynthesis of branched-chain amino acids (BCAA). Catalyzes an alkyl-migration followed by a ketol-acid reduction of (S)-2-acetolactate (S2AL) to yield (R)-2,3-dihydroxy-isovalerate. In the isomerase reaction, S2AL is rearranged via a Mg-dependent methyl migration to produce 3-hydroxy-3-methyl-2-ketobutyrate (HMKB). In the reductase reaction, this 2-ketoacid undergoes a metal-dependent reduction by NADPH to yield (R)-2,3-dihydroxy-isovalerate.
  Evidence for the pathway: by sequence model
